# Neuronal nicotinic acetylcholine receptor complex, alpha3-alpha5-beta4
Organism: Gallus gallus
Complex Portal accession: CPX-207
Also called: neuronal nicotinic acetylcholine-gated receptor-channel complex; neuronal nicotinic cholinergic receptor complex; neuronal acetylcholine receptor; alpha3-beta4; neuronal nicotinic acetylcholine-gated ion channel complex; neuronal nicotinic acetylcholine-gated cation channel complex; neuronal nicotinic acetylcholine-gated receptor complex; ionotropic acetylcholine receptor complex
Assembly: Heteropentamer

A ligand-gated ion channel receptor complex that is sensitive to endogenous achetylcholine and exogenous nicotinic agents. Ligand binding causes a conformational change of the receptor resulting in the formation of a pore that is permeable to Na+ and/or Ca2+ (inward) and K+ (outward) thereby depolarising the neuron. Mediates fast, short-lived, predominantly post-synaptic (PMID:8461135) transmission of neurotransmitters. alpha5 subunit increases burst duration and rate of desensitization compared to alpha3-beta2 variant. Mainly found in autonomic or ciliary ganglia (and chick retina). Upregulated by pro-inflammatory cytokines, like TNF-alpha.

Properties: Pentamer with stoichiometryof 2x alpha3-2x beta4-1x alpha5. The alpha subunit always supplies the ‘plus’-side of the ligand binding interface and determines ligand affinity whilst any subunit can supply the ‘minus’-binding side which determines ligand selectivity. At least two ligand binding sides are present. The alpha5 subunit can only occupy the 5th position and does not contribute to the ligand binding interfaces. Each subunit has four transmembrane domains and the transmembrane domains 2 line the channel influencing channel conductance and ion selectivity. Signal sequences guide cotranslational assembly in the ER membrane. Palmitoylation of cysteine residues during assembly influence cell-specific expression on the plasma membrane. N-linked, NH2-terminal glycosylation is required for insertion into the plasma membrane. Phosphorylation of the cytoplasmic loop regulates assembly, expression and function. MW ~290 kD for pentamer.

Gene Ontology: acetylcholine-gated cation channel activity (GO:0022848); membrane depolarization (GO:0051899); nicotinic acetylcholine-gated receptor-channel complex (GO:0005892); acetylcholine binding (GO:0042166)

Components:
1. CHRNA3 processed chain (Neuronal acetylcholine receptor subunit alpha-3, UniProt P09481-PRO_0000000349), 2 copies
2. CHRNA5 processed chain (Neuronal acetylcholine receptor subunit alpha-5, UniProt P26152-PRO_0000000359), 1 copy
3. CHRNB4 processed chain (Neuronal acetylcholine receptor subunit beta-4 (Fragment), UniProt P26153-PRO_0000000392), 2 copies

Ligands: acetylcholine (CHEBI:15355); nicotine (CHEBI:18723)
Evidence: physical interaction evidence used in manual assertion (ECO:0000353); intact:EBI-10815426
References: PMID 8663494, PMID 10353988, PMID 25460185, PMID 7876208, PMID 19481063, PMID 19126755